Predicted carotenoid biosynthetic pathway in seaweeds
Biosynthetic Pathway and Health Benefits of Fucoxanthin, an Algae-Specific Xanthophyll in Brown Seaweeds. Koji Mikami, et al. Int J Mol Sci. 2013 Jul;14(7):13763-13781. PMC3742216, F3

Predicted carotenoid biosynthetic pathway in seaweeds. Red, green and brown boxes reveal the pathway in red, green and brown seaweeds, respectively. The pathways for biosynthesis of zeaxanthin and lutein in red seaweeds and neoxanthin in green seaweeds are proposed based on genomic sequences from Cyanidioschyzon merolae and Chlamydomonas reinhardtii. The color overlapping the name of each carotenoid corresponds to its visible color. The symbol * indicates enzymes unidentified in seaweeds.
